Unique Beta-Glucuronidase Locus in Gut Microbiomes of Crohn’s Disease Patients and Unaffected First-Degree Relatives
Unique β-Glucuronidase Locus in Gut Microbiomes of Crohn’s Disease Patients and Unaffected First-Degree Relatives. Karine Gloux, et al. PLoS One. 2016;11(1):e0148291. PMC4732671, Fig 5

Diverse pro-inflammatory compounds ingested in the human body are detoxified to more water-soluble forms via the liver phase II pathway that include glucuronidation by glucuronosyl-transferases (UDPGT). The glucuronidated compounds are mostly excreted in bile and finally eliminated in faeces. The GUS activity of the gut microbiota releases the lipid-soluble/pro-inflammatory form, able to reenter the enterohepatic loop and therefore elevate risk of inflammation and body exposure. In healthy subjects, despite individual specificities, the GUS equipment remains compatible with homeostasis. In subjects predisposed to CD, a higher potential for GUS activity is hypothesized to result from expression of the GUS/FGDFGND C7D2 transporter/AFTR locus. Even if all unaffected CDR do not develop CD, this potential GUS-linked damage precedes symptoms and may be involved in exacerbation of chronic inflammation in response to environmental and/or host genetic signals.
